Organism: Homo sapiens

Regulation collected from pathway and interaction resources:
1. AR (Androgen receptor) regulates transcription of [this gene product] [HTRIdb; PMID 20610535]
2. Binding partners, no direction known: LUC7L2 [HPRD, SPIKE; PMID 16169070]; PIP5K1A [HPRD, SPIKE; PMID 16169070]

Intercellular roles and location: intracellular

Target: CADPS
Identifier: Q9ULU8
Protein name: Calcium-dependent secretion activator 1